Organism: Campylobacter jejuni subsp. jejuni serotype O:23/36 (strain 81-176)

Member: GTP 3',8-cyclase, gene moaA (CJJ81176_0197), UniProt A1VXP5, EC 4.1.99.22
  GTP + AH2 + S-adenosyl-L-methionine = (8S)-3',8-cyclo-7,8-dihydroguanosine 5'-triphosphate + 5'-deoxyadenosine + L-methionine + A + H(+) [RHEA:49576]
  Cofactors: [4Fe-4S] cluster
  Evidence for the pathway: by sequence model
Member: Cyclic pyranopterin monophosphate synthase, gene moaC (CJJ81176_0279), UniProt A1VXX6, EC 4.6.1.17
  (8S)-3',8-cyclo-7,8-dihydroguanosine 5'-triphosphate = cyclic pyranopterin phosphate + diphosphate [RHEA:49580]
  Function: Catalyzes the conversion of (8S)-3',8-cyclo-7,8-dihydroguanosine 5'-triphosphate to cyclic pyranopterin monophosphate (cPMP).
  Evidence for the pathway: by sequence model

Pathway: molybdopterin biosynthesis (cofactor biosynthesis) in Campylobacter jejuni subsp. jejuni serotype O:23/36 (strain 81-176).
